3-dodecyl-4-tridecyloxetan-2-one (cpd32200) in ModelSEED biochemistry

formula C28H54O2, charge 0, mass 422.733; SMILES CCCCCCCCCCCCCC1OC(=O)C1CCCCCCCCCCCC; InChIKey AIWXFDRAKAMVRZ-UHFFFAOYSA-N

MetaCyc CPD-19851

Formed in:
- ATP + (2R,3S)-2-dodecyl-3-hydroxyhexadecanoate <=> PPi + AMP + 3-dodecyl-4-tridecyloxetan-2-one (rxn41283, EC 6.1.3.1)
Consumed in:
- 3-dodecyl-4-tridecyloxetan-2-one => CO2 + (13Z)-heptacos-13-ene (rxn47196)